Drug: Pevonedistat (USAN/INN)
KEGG drug D10413

Properties:
Formula: C21H25N5O4S
Exact mass: 443.1627
Mol weight: 443.52

Efficacy:
Antineoplastic, NEDD8 activating enzyme inhibitor

Targets:
NAE1

Classification:
Target-based classification of drugs > Not elsewhere classified > Cellular process > Ubiquitin system > NAE1

Comment:
Chemical structure group: DG01832

Cross-references:
CAS: 905579-51-3
PubChem: 172232506
ChEBI: 145535
PDB-CCD: B39[PDBj]
